Data on one enzyme class from the literature (BRENDA)
Reaction: xylitol + NADP+ = D-xylulose + NADPH + H+
Substrates and products in Rhizomucor pusillus: xylitol + NADP+ -> D-xylulose + NADPH + H+ (substrate of enzyme mutants D205A and D205A/I206R, very low activity with the wild-type enzyme, which highly prefers NAD+, cf. EC 1.1.1.9) [Yamasaki-Yashiki 2014]
Cofactors in Rhizomucor pusillus: NADP+ (cofactor of enzyme mutants D205A and D205A/I206R, very low activity (3.1%) with the wild-type enzyme, which highly prefers NAD+ (100%), cf. EC 1.1.1.9) [Yamasaki-Yashiki 2014]
Metals and ions in Rhizomucor pusillus: Zn2+ (required, the conserved coenzyme binding motif (GxGxxG) and zinc-ADH signature (GHExxGxxxxxGxxV) are observed in the amino acid sequence of RpXDH at position 181-186 and 70-84. The ligand binding residues for catalytic zinc (residue C46, H71, E72, and E157) and structural zinc (residue C101, C104, C107, and C115) are found in the RpXDH sequence) [Yamasaki-Yashiki 2014]
KM in Rhizomucor pusillus: 0.712 mM for NADP+ (recombinant mutant D205A/I206R, pH 9.0, 35°C) [Yamasaki-Yashiki 2014]; 2.54 mM for NADP+ (recombinant mutant D205A, pH 9.0, 35°C) [Yamasaki-Yashiki 2014]; 9.2 mM for NADP+ (native wild-type enzyme, pH 9.0, 35°C) [Yamasaki-Yashiki 2014]; 10.2 mM for NADP+ (recombinant wild-type enzyme, pH 9.0, 35°C) [Yamasaki-Yashiki 2014]; 130 mM for xylitol (recombinant mutant D205A/I206R, pH 9.0, 35°C, with NADP+) [Yamasaki-Yashiki 2014]
kcat in Rhizomucor pusillus: 2-3.7 s-1 for NADP+ (recombinant mutant D205A/I206R, pH 9.0, 35°C) [Yamasaki-Yashiki 2014]; 11.1 s-1 for NADP+ (recombinant wild-type enzyme, pH 9.0, 35°C) [Yamasaki-Yashiki 2014]; 19.7 s-1 for NADP+ (recombinant mutant D205A, pH 9.0, 35°C) [Yamasaki-Yashiki 2014]
kcat/KM in Rhizomucor pusillus: 0.0178 mM-1 s-1 for NADP+ (recombinant wild-type enzyme, pH 9.0, 35°C) [Yamasaki-Yashiki 2014]; 0.13 mM-1 s-1 for NADP+ (recombinant mutant D205A, pH 9.0, 35°C) [Yamasaki-Yashiki 2014]; 0.557 mM-1 s-1 for NADP+ (recombinant mutant D205A/I206R, pH 9.0, 35°C) [Yamasaki-Yashiki 2014]
Function in Rhizomucor pusillus: evolution (the conserved coenzyme binding motif (GxGxxG) and zinc-ADH signature (GHExxGxxxxxGxxV) are observed in the amino acid sequence of RpXDH at position 181-186 and 70-84 and are completely conserved among RpXDH, XDHs, and SDHs from other filamentous fungi and yeasts) [Yamasaki-Yashiki 2014]
Expression in Rhizomucor pusillus: up-regulated (D-xylose induces the enzyme expression leading to accumulation of xylitol) [Yamasaki-Yashiki 2014]
Source tissue in Rhizomucor pusillus: expression of xyl2 gene is increased during exponential growth phase and maintains in stationary phase at 96 h in the D-xylose culture [Yamasaki-Yashiki 2014]
Variants in Rhizomucor pusillus: D205A (site-directed mutagenesis, coenzyme preference of the mutant RpXDH is partially reversed from NAD+ to NADP+, cf. EC 1.1.1.9) [Yamasaki-Yashiki 2014]; D205A/I206R (site-directed mutagenesis, coenzyme preference of the mutant RpXDH is reversed from NAD+ to NADP+, cf. EC 1.1.1.9) [Yamasaki-Yashiki 2014]
Subunits in Rhizomucor pusillus: homodimer (2 * 39185, sequence calculation, 2 * 41000, native enzyme, SDS-PAGE) [Yamasaki-Yashiki 2014]
Molecular weight in Rhizomucor pusillus: 87000 Da (native enzyme, gel filtration) [Yamasaki-Yashiki 2014]
pH optimum in Rhizomucor pusillus: 9 (assay at) [Yamasaki-Yashiki 2014]
Temperature optimum in Rhizomucor pusillus: 35 °C (assay at) [Yamasaki-Yashiki 2014]
Cloning in Rhizomucor pusillus: gene xyl2, DNA and amino acid sequence determination and analysis, sequence comparisons, recombinant expression of wild-type and mutant enzymes in Escherichia coli strain BL21(DE3) [Yamasaki-Yashiki 2014]
Purification in Rhizomucor pusillus: native enzyme from Rhizomucor pusillus strain NBRC 4578 by anion exchange chromatography, ammonium sulfate fractionation, and hydrophobic interaction chromatography, followed by ultrafiltration, and a another different step of anion exchange chromatography, ultrafiltration, and gel filtration. The next purification steps are Reactive Red 120 affinity chromatography, dialysis, and ultrafiltration. Recombinant wild-type and mutant enzymes from Escherichia coli strain BL21(DE3) by nickel affinity chromatography [Yamasaki-Yashiki 2014]
Natural substrates and products in Chlorella sorokiniana: xylitol + NADP+ -> D-xylulose + NADPH + H+ [Zheng 2014a, Zheng 2014b]
Cofactors in Chlorella sorokiniana: NADP+ (specific for, XDH catalyzes the oxidation of xylitol to D-xylulose only in the presence of the cofactor NADP+) [Zheng 2014a, Zheng 2014b]
Specific activity in Chlorella sorokiniana: 0.026 µmol/min/mg (crude enzyme extract, pH 8.0, 40°C, substrates xylitol and NADP+) [Zheng 2014a, Zheng 2014b]
Function in Chlorella sorokiniana: evolution (the enzyme occurs exclusively in microorganisms) [Zheng 2014a, Zheng 2014b]
pH optimum in Chlorella sorokiniana: 8 [Zheng 2014a, Zheng 2014b]
pH range in Chlorella sorokiniana: 6-9 (8% of maximal activity at pH 6.0, maximal activity at pH 8.0, and about 50-60% of maximal activity at pH 8.5-9.0, profile overview) [Zheng 2014a, Zheng 2014b]
Temperature optimum in Chlorella sorokiniana: 50 °C [Zheng 2014a, Zheng 2014b]
Temperature range in Chlorella sorokiniana: 25-65 °C (activity range, profile overview) [Zheng 2014a, Zheng 2014b]
Application in Chlorella sorokiniana: biofuel production (the enzyme might be useful for production biofuels from D-xylose. Chlorella sorokiniana can uptake D-xylose only by an inducible D-xylose transportation system in a light-dependent manner after induction with D-glucose. Xylose reductase (XDH) then converts 50 to 60% of the consumed D-xylose to xylitol, which is subsequently converted to D-xylulose) [Zheng 2014a, Zheng 2014b]
Natural substrates and products in Chlorella sorokiniana UTEX 1602: xylitol + NADP+ -> D-xylulose + NADPH + H+ [Zheng 2014a, Zheng 2014b]
Substrates and products in Rhizomucor pusillus NBRC 4578: xylitol + NADP+ -> D-xylulose + NADPH + H+ (substrate of enzyme mutants D205A and D205A/I206R, very low activity with the wild-type enzyme, which highly prefers NAD+, cf. EC 1.1.1.9) [Yamasaki-Yashiki 2014]

Enzyme: EC 1.1.1.B64: xylitol dehydrogenase (NADP+).
Class: Oxidoreductases > Acting on the CH-OH group of donors > With NAD+ or NADP+ as acceptor
Synonyms: NADP+-dependent xylitol dehydrogenase, NADP+-linked xylitol dehydrogenase, XDH
KEGG pathways: Pentose and glucuronate interconversions
MetaCyc pathways: D-glucuronate degradation I; L-arabinose degradation II
Protein in Rhizomucor pusillus: enzyme mutants D205A/I206R and D205A [Yamasaki-Yashiki 2014]
Names used in Rhizomucor pusillus: NADP+-dependent xylitol dehydrogenase [Yamasaki-Yashiki 2014]
Protein in Chlorella sorokiniana: studied in [Zheng 2014a, Zheng 2014b]
Names used in Chlorella sorokiniana: NADP+-linked xylitol dehydrogenase [Zheng 2014a, Zheng 2014b]; XDH [Zheng 2014a, Zheng 2014b]
Protein in Chlorella sorokiniana UTEX 1602: studied in [Zheng 2014a, Zheng 2014b]
Protein in Rhizomucor pusillus NBRC 4578: enzyme mutants D205A/I206R and D205A [Yamasaki-Yashiki 2014]

References:
[Zheng 2014a] Zheng, Y.; Yu, X.; Li, T.; Xiong, X.; Chen, S. Induction of D-xylose uptake and expression of NAD(P)H-linked xylose reductase and NADP+-linked xylitol dehydrogenase in the oleaginous microalga Chlorella sorokiniana (2014), Biotechnol. Biofuels, 7, 125.
[Yamasaki-Yashiki 2014] Yamasaki-Yashiki, S.; Komeda, H.; Hoshino, K.; Asano, Y. Molecular analysis of NAD+-dependent xylitol dehydrogenase from the zygomycetous fungus Rhizomucor pusillus and reversal of the coenzyme preference (2014), Biosci. Biotechnol. Biochem., 78, 1943-1953 .
[Zheng 2014b] Zheng, Y.; Yu, X.; Li, T.; Xiong, X.; Chen, S. Induction of D-xylose uptake and expression of NAD(P)H-linked xylose reductase and NADP+-linked xylitol dehydrogenase in the oleaginous microalga Chlorella sorokiniana (2014), Biotechnol. Biofuels, 7, 125-132 .